Complex: Polycomb repressive complex 2.1, EZH2-RBBP4-PCL2-EPOP variant
Organism: Homo sapiens
Complex Portal accession: CPX-2326
Also called: ESC/E(Z) complex; PRC2.1 complex

Histone-lysine N-methyltransferase which trimethylates Lys-10 (H3K9me3) and Lys-28 on histone H3 (H3K27me3) leading to transcriptional silencing of genes critical for development and stem cell differentiation. Also mediates mono and dimethylation of H3K27. PRC2 is preferably targeted to CpG islands in cells. EZH2, rather than EZH1, appears to be the main PRC2 methyltransferase and is responsible for the deposition of most H3K27me3 marks. MTF2 regulates the transcriptional networks during embryonic stem cell self-renewal and differentiation. EPOP acts as a bridge between the PRC2 complex and the elongin BC E3 ubiquitin ligase complexes. This interaction is required to fine-tune the transcriptional status of polycomb group target genes in embryonic stem cells by restricting excessive activity of the PRC2 complex.

Properties: The core of PRC2 is organized into an upper catalytic lobe comprised of EZH1/2, EED, and the C-terminus of SUZ12, and a lower regulatory lobe containing RBBP4/7 and the N-terminus of SUZ12.

Gene Ontology: negative regulation of transcription by RNA polymerase II (GO:0000122); nucleus (GO:0005634); heterochromatin formation (GO:0031507); ESC/E(Z) complex (GO:0035098); histone methyltransferase activity (H3-K27 specific) (GO:0046976)

Components:
- EPOP (Elongin BC and Polycomb repressive complex 2-associated protein, UniProt A6NHQ4)
- EED (Polycomb protein EED, UniProt O75530)
- RBBP4 (Histone-binding protein RBBP4, UniProt Q09028)
- SUZ12 (Polycomb protein SUZ12, UniProt Q15022)
- EZH2 (Histone-lysine N-methyltransferase EZH2, UniProt Q15910)
- MTF2 (Metal-response element-binding transcription factor 2, UniProt Q9Y483)

EC: 2.1.1.356
Rhea reactions: RHEA:60292
PDB structures: 5GSA, 5H14, 5H15, 5H17, 5H19, 5H24, 5H25, 5WG6, 6LO2, 6U4Y, 7QJU
Evidence: biological system reconstruction evidence based on inference from background scientific knowledge used in manual assertion (ECO:0005547)
References: PMID 35800061, PMID 33514705